Ortholog: metastasis-suppressor KiSS-1
KEGG ortholog K23140
Symbol: KISS1

[Pathways]
Neuroactive ligand-receptor interaction (map04080)
map04900 (map04900)
GnRH secretion (map04929)

[Diseases]
Hypogonadotropic hypogonadism (H00255)

[Functional classification]
KEGG Orthology (KO) > Brite Hierarchies > Protein families: signaling and cellular processes > Cytokines and neuropeptides
Cytokines and neuropeptides > Neuropeptides > GPCR binding

[Genes in model organisms]
Homo sapiens (human): KISS1
Mus musculus (house mouse): Kiss1
Rattus norvegicus (rat): Kiss1

[Cross-references]
GO: 0031773

[References]
Lee JH et al. KiSS-1, a novel human malignant melanoma metastasis-suppressor gene. J Natl Cancer Inst 88:1731-7 (1996) PMID:8944003
